Olfr667 (MGI:MGI:3030501)
Organism: Mus musculus
Type: Gene Ontology causal activity model

Annotated activities:
- Or52n2b acts causally upstream of or within sensory perception of smell [sequence alignment: PMID 14611657]
- Or52n2b acts causally upstream of or within G protein-coupled receptor signaling pathway [sequence alignment: PMID 14611657]
- Or52n2b has olfactory receptor activity [sequence alignment: PMID 14611657]
Other statements:
- Or52n2b (located in membrane) [sequence alignment: PMID 14611657]